Reaction: ubiquinol-10 + Alpha-tocopheryl quinone = ubiquinone-10 + Alpha-tocopheryl hydroquinone
Mass and charge balanced.

The same reaction in each source database:
- BiGG: Ubiquinol-10 + Alpha-tocopheryl quinone = Ubiquinone-10 + Alpha-tocopheryl hydroquinone
- VMH: ubiquinone-10 + alpha-tocopheryl hydroquinone => Ubiquinol-10 + alpha-tocopheryl quinone

Names: RE2327

Source identifiers: BiGG RE2327C, VMH RE2327C
MetaNetX MNXR103652
